EC 3.2.1.18: exo-alpha-sialidase (BRENDA) (part 12 of 21)
Reaction: colominic acid + H2O = sialic acid + lactose

KM (continued):
- 0.1 mM for fetuin; Mannheimia haemolytica, Oryctolagus cuniculus [Tabatabai 1981, Srivastava 1977]
- 0.1 mM for Galp(beta1,2)[Galp(beta1,3)]Galp(beta1,6)[Galf(beta1,4)]GlcNAcOBn; Trypanosoma cruzi [Agusti 2007]
- 0.1 mM for ganglioside GD1b; Homo sapiens [Tallman J.F.; Brady 1973]
- 0.1 mM for sialyl-alpha-2,3-lactose; Oryctolagus cuniculus [Chen 1994]
- 0.101 mM for 5-bromo-4-chloro-indolyl beta-D-galactopyranosyl-alpha-2,6-N-acetyl-neuraminic acid (isoform Am2085, at pH 6.5 and 37°C); Akkermansia muciniphila [Huang 2015]
- 0.106 mM for 5-bromo-4-chloro-indolyl beta-D-galactopyranosyl-alpha-2,6-N-acetyl-neuraminic acid (isoform Am0705, at pH 6.5 and 37°C); Akkermansia muciniphila [Huang 2015]
- 0.11 mM for 4-methylumbelliferyl-alpha-D-N-acetylneuraminic acid; Murine respirovirus [Barnes 1987]
- 0.11 mM for 4-nitrophenyl alpha-D-N-acetylneuraminic acid (pH 7.0 and 37°C); Bacteroides thetaiotaomicron [Park 2013]
- 0.11 mM for GD1a; Homo sapiens, Oryctolagus cuniculus [Tallman J.F.; Brady 1973, Chen 1994]
- 0.117 mM for 2'-(4-methylumbelliferyl)-alpha-D-N-acetylneuraminic acid (pH 4.6, 37°C, recombinant mutant); Human respirovirus 1 [Wang 2001]
- 0.121 mM for 5-bromo-4-chloro-indolyl beta-D-galactopyranosyl-alpha-2,6-N-acetyl-neuraminic acid (isoform Am1757, at pH 6.5 and 37°C); Akkermansia muciniphila [Huang 2015]
- 0.126 mM for glucomacropeptide (37°C, sialidase isoenzyme NA1); Glutamicibacter nicotianae [Abrashev 2005]
- 0.13 mM for ganglioside GD1b; Bos taurus [Preti 1974]
- 0.13 mM for sialyl-alpha-2,6-lactose; Oryctolagus cuniculus [Chen 1994]
- 0.138 mM for N[(5-acetamido-3,5-dideoxy-D-glycero-alpha-D-galacto-non-2-ulopyranosyl)onate]-3-methylpyridinium (pH 9.5, 37°C); influenza A virus [Chou 2000]
- 0.14 mM for 4-methylumbelliferyl alpha-D-N-acetylneuraminic acid (recombinant mutant M87G, pH 5.0, 37°C); Homo sapiens [Albohy 2010]
- 0.14 mM for 4-methylumbelliferyl-alpha-D-N-acetylneuraminic acid; Homo sapiens [Martinez-Zorzano 1996]
- 0.14 mM for ganglioside GD1a (37°C, pH 5.6 or 7.0 activated by 0.02% Triton X-100); Homo sapiens [Tringali 2004]
- 0.14 mM for N[(5-acetamido-3,5-dideoxy-D-glycero-alpha-D-galacto-non-2-ulopyranosyl)onate]-3-methylpyridinium (pH 6.0, 37°C); influenza A virus [Chou 2000]
- 0.144 mM for alpha(2-3)-sialyllactose (pH 5.5, 37°C); Entamoeba histolytica [Nok 2003a]
- 0.15 mM for 2-(4-methylumbelliferyl)-alpha-D-N-acetylneuraminic acid; Trichomonas vaginalis [Abrashev 2000]
- 0.15 mM for alpha-phenyl-N-acetylneuraminoside; Sus scrofa [Tuppy 1968]
- 0.15 mM for Galp(beta1,6)[Galf(beta1,4)]GlcNAc; Trypanosoma cruzi [Agusti 2007]
- 0.15 mM for GM3; Homo sapiens [Hiraiwa 1987, Hiraiwa 1988]
- 0.16 mM for 2-(4-methylumbelliferyl)-alpha-D-N-acetylneuraminic acid (pH 5.2); influenza A virus [de Barros 2003]
- 0.16 mM for 4-methylumbelliferyl alpha-D-N-acetylneuraminic acid (pH 7.0 and 37°C); Bacteroides thetaiotaomicron [Park 2013]
- 0.17 mM for 4-methylumbelliferyl-alpha-D-N-acetylneuraminic acid (K1); Clostridium perfringens [Roggentin 1992]
- 0.17 mM for Galp(beta1,2)[Galp(beta1,3)]GalOBn; Trypanosoma cruzi [Agusti 2007]
- 0.17 mM for Galp(beta1,2)[Galp(beta1,3)]Galp(beta1,6)[Galf(beta1,4)]GlcNAc; Trypanosoma cruzi [Agusti 2007]
- 0.17 mM for Galp(beta1,6)GlcNAc; Trypanosoma cruzi [Agusti 2007]
- 0.17 mM for Neu5Ac(2-3)-alpha-lactose (37°C, pH 6.7); Trypanosoma vivax [Buratai 2006]
- 0.17 mM for Neu5Ac(alpha2,3)-lactose (pH 6.5, 37°C); Trypanosoma vivax [Buratai 2006]
- 0.18 mM for 4-methylumbelliferyl-alpha-D-N-acetylneuraminic acid (A99, small salidase, cloned); Clostridium perfringens [Roggentin 1995]
- 0.18 mM for alpha-(2-3)-sialyllactose (pH 5.2); influenza A virus [de Barros 2003]
- 0.18 mM for Galp(beta1,3)Galp(beta1,6)[Galf(beta1,4)]GlcNAcol; Trypanosoma cruzi [Agusti 2007]
- 0.18 mM for GM1; Oryctolagus cuniculus [Chen 1994]
- 0.19 mM for 4-methylumbelliferyl-alpha-D-N-acetylneuraminic acid (A99, small salidase); Clostridium perfringens [Roggentin 1995]
- 0.19 mM for 4-methylumbelliferyl-alpha-D-N-acetylneuraminic acid (wild type); Clostridium perfringens [Roggentin 1992]
- 0.19 mM for GD1b; Oryctolagus cuniculus [Chen 1994]
- 0.2 mM for 4-methylumbelliferyl-alpha-D-N-acetylneuraminic acid (glomeruli); Rattus norvegicus [Baricos 1986]
- 0.2008 mM for 4-methylumbelliferyl N-acetylneuraminic acid (mutant enzyme R368K, at 37°C, pH not specified in the publication); unidentified influenza virus [Tu 2018]
- 0.21 mM for 4-methylumbelliferyl-alpha-D-N-acetylneuraminic acid (K2); Clostridium perfringens [Roggentin 1992]
- 0.216 mM for N[(5-acetamido-3,5-dideoxy-D-glycero-alpha-D-galacto-non-2-ulopyranosyl)onate]pyridinium (pH 9.5, 37°C); influenza A virus [Chou 2000]
- 0.23 mM for 4-methylumbelliferyl-alpha-D-N-acetylneuraminic acid (cortex); Rattus norvegicus [Baricos 1986]
- 0.2355 mM for 4-methylumbelliferyl N-acetylneuraminic acid (mutant enzyme R152K/V94I, at 37°C, pH not specified in the publication); unidentified influenza virus [Tu 2018]
- 0.24 mM for ganglioside GM3 (37°C, pH 5.6 or 7.0, activated by 0.02% Triton X-100); Homo sapiens [Tringali 2004]
- 0.25 mM for 4-methylumbelliferyl-alpha-D-N-acetylneuraminic acid; Salmonella enterica subsp. enterica serovar Typhimurium str. LT2 [Hoyer 1991]
- 0.25 mM for Galp(beta1,2)[Galp(beta1,3)]Galol; Trypanosoma cruzi [Agusti 2007]
- 0.25 mM for GD1a; Homo sapiens [Hiraiwa 1987, Hiraiwa 1988]
- 0.2595 mM for 4-methylumbelliferyl alpha-D-N-acetylneuraminic acid (mutant enzyme D199E, at 37°C, pH not specified in the publication); influenza A virus H1N1 [Lloren 2019]
- 0.261 mM for N[(5-acetamido-3,5-dideoxy-D-glycero-alpha-D-galacto-non-2-ulopyranosyl)onate]-3,4-dimethylpyridinium (pH 9.5, 37°C); influenza A virus [Chou 2000]
- 0.27 mM for Galp(beta1,2)Galf(beta1,4)GlcNAc; Trypanosoma cruzi [Agusti 2007]
- 0.28 mM for 4-methylumbelliferyl alpha-D-N-acetylneuraminic acid (at pH 5.0 and 37°C); Bifidobacterium bifidum [Ashida 2018]
- 0.28 mM for alpha(2-3)sialylparagloboside (37°C, pH 5.6 or 7.0); Homo sapiens [Tringali 2004]
- 0.29 mM for colominic acid (pH 7.0 and 37°C); Bacteroides thetaiotaomicron [Park 2013]
- 0.31 mM for alpha(2-3)sialyllactose (37°C, pH 5.6 or 7.0); Homo sapiens [Tringali 2004]
- 0.31 mM for Galp(beta1,2)Galf(beta1,4)GlcNAcOBn; Trypanosoma cruzi [Agusti 2007]
- 0.36 mM for bovine submaxillary mucin; Streptococcus sp. [Abrashev 2000]
- 0.36 mM for fetuin; Homo sapiens [Thomas 1979]
- 0.36 mM for poly-alpha-2,8-lactose (A99, large salidase); Clostridium perfringens [Roggentin 1995]
- 0.38 mM for ganglioside GT1b (37°C, pH 5.6 or 7.0 activated by 0.02% Triton X-100); Homo sapiens [Tringali 2004]
- 0.385 mM for N[(5-acetamido-3,5-dideoxy-D-glycero-alpha-D-galacto-non-2-ulopyranosyl)onate]-3,4-dimethylpyridinium (pH 6.0, 37°C); influenza A virus [Chou 2000]
- 0.4 mM for ganglioside GM3 (37°C, pH 5.6 or 7.0, without Triton X-100); Homo sapiens [Tringali 2004]
- 0.43 mM for alpha(2-3)sialylparagloboside (37°C, pH 5.6 or 7.0); Homo sapiens [Tringali 2004]
- 0.44 mM for 4-methylumbelliferyl alpha-NeuAc (37°C, pH 5.6 or 7.0); Homo sapiens [Tringali 2004]
- 0.45 mM for fetuin (37°C, pH 6.7); Trypanosoma vivax [Buratai 2006]
- 0.45 mM for fetuin (pH 6.5, 37°C); Trypanosoma vivax [Buratai 2006]
- 0.45 mM for N[(5-acetamido-3,5-dideoxy-D-glycero-alpha-D-galacto-non-2-ulopyranosyl)onate]-4-methylpyridinium (pH 9.5, 37°C); influenza A virus [Chou 2000]
- 0.49 mM for sialyl-alpha-2,6-lactose (pH 7.0 and 37°C); Bacteroides thetaiotaomicron [Park 2013]
- 0.5 mM for 4-methylumbelliferyl-alpha-D-N-acetylneuraminic acid (pH 7.5, wild-type enzyme); Avian orthoavulavirus 1 [Ferreira 2004]
- 0.5 mM for alpha-sialyllactose; Paeniclostridium sordellii [Abrashev 2000]
- 0.5 mM for poly-alpha-2,8-lactose (DSM 756, large salidase); Clostridium perfringens [Roggentin 1995]
- 0.51 mM for ganglioside GD1b (37°C, pH 5.6 or 7.0 activated by 0.02% Triton X-100); Homo sapiens [Tringali 2004]
- 0.52 mM for alpha-(2-6)-sialyllactose (pH 5.2); influenza A virus [de Barros 2003]
- 0.52 mM for sialyllactose; Corynebacterium ulcerans [Vertiev 1981]
- 0.53 mM for sialyl-alpha-2,3-lactose (A99, small salidase); Clostridium perfringens [Roggentin 1995]
- 0.56 mM for sialyl-alpha-2,3-lactose (A99, large salidase); Clostridium perfringens [Roggentin 1995]
- 0.5652 mM for 4-methylumbelliferyl N-acetylneuraminic acid (mutant enzyme R152K, at 37°C, pH not specified in the publication); unidentified influenza virus [Tu 2018]
- 0.58 mM for sialyl-alpha-2,3-lactose (DSM 756, large salidase); Clostridium perfringens [Roggentin 1995]
- 0.59 mM for ganglioside GD1b (37°C, pH 5.6 or 7.0, without Triton X-100); Homo sapiens [Tringali 2004]
- 0.6 mM for 2-O-(3-methoxyphenyl)neuraminic acid; Clostridium perfringens [Bouwstra 1987]
- 0.6-0.8 mM for alpha-sialyllactose (strain dependent); Paenarthrobacter ureafaciens [Abrashev 2000]
- 0.62 mM for ganglioside GT1b (37°C, pH 5.6 or 7.0, without Triton X-100); Homo sapiens [Tringali 2004]
- 0.6458 mM for 4-methylumbelliferyl alpha-D-N-acetylneuraminic acid (mutant enzyme P458T, at 37°C, pH not specified in the publication); influenza A virus H1N1 [Lloren 2019]
- 0.67 mM for 4-methylumbelliferyl-alpha-D-N-acetylneuraminic acid; Rattus norvegicus [Miyagi 1986]
- 0.68 mM for sialyllactose; Bos taurus [Preti 1974]
- 0.75 mM for sialic acid (at pH 6.5 and 50°C); Bacteroides fragilis [Guo 2018]
- 0.78 mM for N-acetylneuraminyllactose; Arthrobacter sp. [Wang 1978]
- 0.8 mM for N-acetylneuraminic acid-alpha-2,6-galactose; Clostridium perfringens [Bouwstra 1987]
- 0.8 mM for sialyllactose; Oryctolagus cuniculus [Srivastava 1977]
- 0.82 mM for Galp(beta1,2)[Galp(beta1,3)]Galp(beta1,6)[Galf(beta1,4)]GlcNAcol; Trypanosoma cruzi [Agusti 2007]
- 0.86 mM for alpha-sialyllactose; Erysipelothrix rhusiopathiae [Abrashev 2000]
- 0.9 mM for N-acetylneuraminyllactose; Sus scrofa [Tuppy 1968]
- 0.91 mM for ganglioside GD1a (37°C, pH 5.6 or 7.0, without Triton X-100); Homo sapiens [Tringali 2004]
- 0.92 mM for sialyllactose (intralysosomal sialidase); Rattus norvegicus [Miyagi 1984]
- 1 mM for alpha-sialyllactose; Vibrio cholerae serotype O1 [Abrashev 2000]
- 1.07 mM for Galp(beta1,3)Galp(beta1,6)[Galf(beta1,4)]GlcNAcOBn; Trypanosoma cruzi [Agusti 2007]
- 1.09 mM for 4-nitrophenyl alpha-sialoside (wild-type, hydrolysis, pH 7.6, 25°C); Trypanosoma cruzi [Damager 2008]
- 1.1 mM for 2-(3-methoxyphenyl)-N-acetylneuraminic acid; Homo sapiens [Thomas 1979]
- 1.1 mM for 4-methylumbelliferyl alpha-D-N-acetylneuraminic acid (mutant enzyme H275Y, at 37°C, pH not specified in the publication); influenza A virus H1N1 [Pokorna 2018]
- 1.1 mM for 4-methylumbelliferyl alpha-D-N-acetylneuraminic acid (mutant enzyme S247N, at 37°C, pH not specified in the publication); influenza A virus H1N1 [Pokorna 2018]
- 1.1 mM for 4-methylumbelliferyl alpha-D-N-acetylneuraminic acid (wild type enzyme, at 37°C, pH not specified in the publication); influenza A virus H1N1 [Pokorna 2018]
- 1.1 mM for 4-methylumbelliferyl-alpha-D-N-acetylneuraminic acid (pH 7.5, mutant S418A); Avian orthoavulavirus 1 [Ferreira 2004]
- 1.2 mM for 4-methylumbelliferyl alpha-D-N-acetylneuraminic acid (mutant enzyme I223V, at 37°C, pH not specified in the publication); influenza A virus H1N1 [Pokorna 2018]
- 1.2 mM for N-acetylneuraminic acid-alpha-2,6-lactose; Clostridium perfringens [Bouwstra 1987]
- 1.2-1.6 mM for alpha-sialyllactose; Corynebacterium diphtheriae [Abrashev 2000]
- 1.3 mM for 4-methylumbelliferyl alpha-D-N-acetylneuraminic acid (mutant enzyme H275Y/I223V, at 37°C, pH not specified in the publication); influenza A virus H1N1 [Pokorna 2018]
- 1.4 mM for 2'-(4-methylumbelliferyl)-alpha-D-N-acetylneuraminic acid; Streptococcus pneumoniae [Parker 2009]
- 1.47 mM for colominic acid; Rattus norvegicus [Miyagi 1986]
- 1.47 mM for sialyl-alpha-2,3-lactose (pH 7.0 and 37°C); Bacteroides thetaiotaomicron [Park 2013]
- 1.6 mM for N-acetylneuraminic acid-alpha-2,3-lactose; Clostridium perfringens [Bouwstra 1987]
- 1.67 mM for sialyl-alpha-2,3-lactose; Homo sapiens, Rattus norvegicus [Hiraiwa 1987, Miyagi 1986, Hiraiwa 1988]
- 1.7 mM for sialyl-alpha-2,6-lactose (A99, large salidase); Clostridium perfringens [Roggentin 1995]
- 1.74 mM for orosomucoid; Rattus norvegicus [Miyagi 1986]
- 1.75 mM for GD1a; Rattus norvegicus [Miyagi 1986]
- 1.79 mM for transferrin; Rattus norvegicus [Miyagi 1986]
- 1.8 mM for 4-methylumbelliferyl-alpha-D-N-acetylneuraminic acid (K3); Clostridium perfringens [Roggentin 1992]
- 1.8 mM for N-acetylneuraminyllactose; Streptococcus pneumoniae [Stahl 1972]
- 1.81 mM for sialyl-alpha-2,6-lactose; Homo sapiens [Hiraiwa 1987, Hiraiwa 1988]
- 1.9 mM for sialyl-alpha-2,3-lactose (A99, small salidase, cloned); Clostridium perfringens [Roggentin 1995]
- 1.91 mM for sialyl-alpha-2,6-lactose; Rattus norvegicus [Miyagi 1986]
- 2 mM for 2-(3-methoxyphenyl)-N-acetylneuraminic acid; unidentified influenza virus [Arora 1986]
- 2 mM for N-acetylneuraminic acid-alpha-2,6-lactose; Clostridium chauvoei [Heuermann 1991]
- 2.1 mM for alpha-sialyllactose; Micromonospora viridifaciens [Abrashev 2000]
- 2.1 mM for fetuin; Rattus norvegicus [Miyagi 1986]
- 2.2 mM for N-acetylneuraminic acid-alpha-2,3-lactose; Clostridium chauvoei [Heuermann 1991]
- 2.2 mM for sialyl-alpha-2,6-lactose (DSM 756, large salidase); Clostridium perfringens [Roggentin 1995]
- 2.35 mM for Galp(beta1,3)Galp(beta1,6)[Galf(beta1,4)]GlcNAc; Trypanosoma cruzi [Agusti 2007]
- 2.38 mM for sialyllactose (cytosolic sialidase); Rattus norvegicus [Miyagi 1984]
- 2.39 mM for transferrin; Homo sapiens [Hiraiwa 1987, Hiraiwa 1988]
- 2.53 mM for fetuin; Homo sapiens [Hiraiwa 1987, Hiraiwa 1988]
- 2.8 mM for sialyl-alpha-2,6-lactose (A99, small salidase, cloned); Clostridium perfringens [Roggentin 1995]
- 3 mM for 4-methylumbelliferyl alpha-D-N-acetylneuraminic acid; Bos taurus [Verheijen 1982]
- 3 mM for N-acetylneuraminyllactose; Homo sapiens [Thomas 1979]
- 3.1 mM for 4-methylumbelliferyl D-N-acetylneuraminyl-alpha-(2->3)-D-galactopyranoside (pH 3.5, 37°C); Aspergillus fumigatus [Warwas 2010]
- 3.3 mM for 4-methylumbelliferyl alpha-D-N-acetylneuraminic acid (mutant enzyme H275Y/S247N, at 37°C, pH not specified in the publication); influenza A virus H1N1 [Pokorna 2018]
- 3.3 mM for 4-methylumbelliferyl alpha-D-N-acetylneuraminic acid (pH 3.5, 37°C); Aspergillus fumigatus [Warwas 2010]
- 3.3 mM for alpha-sialyllactose; Arthrobacter sp. [Abrashev 2000]
- 3.3 mM for sialyl-alpha-2,6-lactose; Actinomyces viscosus [Teufel 1989]
- 3.5 mM for sialyl-alpha-2,6-lactose (A99, small salidase); Clostridium perfringens [Roggentin 1995]
- 4.1 mM for 5-N-acetyl-2-O-(3-methoxyphenyl)-alpha-D-neuraminic acid; unidentified influenza virus [Cabezas 1980]
- 4.8 mM for N-glycoloylneuraminic acid-alpha-2,3-lactose; Homo sapiens [Schauer 1984b]
- 4.9 mM for 4-methylumbelliferyl-alpha-D-N-acetylneuraminic acid (pH 7.5, mutant Y262F); Avian orthoavulavirus 1 [Ferreira 2004]
- 4.9 mM for sialyl-alpha-2,3-lactose; Actinomyces viscosus [Teufel 1989]
- 5.5 mM for alpha(2-3)-sialyllactose (at 37°C); Corynebacterium diphtheriae [Kim 2010]
- 5.6 mM for N-acetylneuraminic acid-alpha-2,6-lactose; Homo sapiens [Schauer 1984b]
- 53 mM for 4-nitrophenyl alpha-D-N-acetylneuraminic acid; Photobacterium damselae [Cheng 2010]
- 6.7 mM for fetuin; Homo sapiens [Schauer 1984b]
- 7 mM for alpha(2-6)-sialyllactose (at 37°C); Corynebacterium diphtheriae [Kim 2010]
- 7.3 mM for 4-nitrophenyl alpha-sialoside (at 37°C); Corynebacterium diphtheriae [Kim 2010]
- 7.9 mM for 4-methylumbelliferyl alpha-sialoside (at 37°C); Corynebacterium diphtheriae [Kim 2010]
- 7.9 mM for N-acetylneuraminic acid-alpha-2,3-lactose; Homo sapiens [Schauer 1984b]

kcat:
- kcat at pH 9.5, 37°C, relative to the reported kcat at pH 6.0, 37°C, with substrate 4-nitrophenyl alpha-D-N-acetylneurminide; influenza A virus [Chou 2000]
- 0.0004 s-1 for 4-methylumbelliferyl D-N-acetylneuraminyl-alpha-(2->3)-D-galactopyranoside (pH 3.5, 37°C); Aspergillus fumigatus [Warwas 2010]
- 0.031 s-1 for 4-nitrophenyl alpha-sialoside (mutant D59A, hydrolysis, pH 7.6, 25°C); Trypanosoma cruzi [Damager 2008]
- 0.045 s-1 for 4-methylumbelliferyl alpha-D-N-acetylneuraminic acid (mutant enzyme H275Y/I223V, at 37°C, pH not specified in the publication); influenza A virus H1N1 [Pokorna 2018]
- 0.054 s-1 for 4-methylumbelliferyl alpha-D-N-acetylneuraminic acid (mutant enzyme H275Y, at 37°C, pH not specified in the publication); influenza A virus H1N1 [Pokorna 2018]
- 0.0743 s-1 for 4-methylumbelliferyl alpha-D-N-acetylneuraminic acid (pH 3.5, 37°C); Aspergillus fumigatus [Warwas 2010]
- 0.1 s-1 for 4-methylumbelliferyl alpha-D-N-acetylneuraminic acid (mutant enzyme H275Y/S247N, at 37°C, pH not specified in the publication); influenza A virus H1N1 [Pokorna 2018]
- 0.17 s-1 for 4-methylumbelliferyl alpha-D-N-acetylneuraminic acid (mutant enzyme S247N, at 37°C, pH not specified in the publication); influenza A virus H1N1 [Pokorna 2018]
- 0.28 s-1 for 5-bromo-4-chloro-indolyl beta-D-galactopyranosyl-alpha-2,6-N-acetyl-neuraminic acid (isoform Am0705, at pH 6.5 and 37°C); Akkermansia muciniphila [Huang 2015]
- 0.6 s-1 for 4-methylumbelliferyl alpha-D-N-acetylneuraminic acid (mutant enzyme I223V, at 37°C, pH not specified in the publication); influenza A virus H1N1 [Pokorna 2018]
- 0.82 s-1 for phenyl alpha-sialoside (pH 5.25, 37°C, mutant enzyme Y370G); Micromonospora viridifaciens [Watson 2006]
- 0.88 s-1 for 4-nitrophenyl alpha-D-N-acetylneuraminic acid; Photobacterium damselae [Cheng 2010]
- 0.9 s-1 for 4-methylumbelliferyl alpha-D-N-acetylneuraminic acid (wild type enzyme, at 37°C, pH not specified in the publication); influenza A virus H1N1 [Pokorna 2018]
- 1.57 s-1 for 4-nitrophenyl alpha-sialoside (wild-type, hydrolysis, pH 7.6, 25°C); Trypanosoma cruzi [Damager 2008]
- 13.3 s-1 for 5-bromo-4-chloro-indolyl beta-D-galactopyranosyl-alpha-2,6-N-acetyl-neuraminic acid (isoform Am2085, at pH 6.5 and 37°C); Akkermansia muciniphila [Huang 2015]
- 13.3 s-1 for phenyl beta-sialoside (pH 5.25, 37°C, mutant enzyme Y370G); Micromonospora viridifaciens [Watson 2006]
- 146.7 s-1 for 4-methylumbelliferyl alpha-D-N-acetylneuraminic acid (pH 7.0 and 37°C); Bacteroides thetaiotaomicron [Park 2013]
- 157.6 s-1 for colominic acid (pH 7.0 and 37°C); Bacteroides thetaiotaomicron [Park 2013]
- 161 s-1 for sialyl-alpha-2,6-lactose (pH 7.0 and 37°C); Bacteroides thetaiotaomicron [Park 2013]
- 2.9 s-1 for (trifluoromethyl)umbelliferyl alpha-sialoside (wild-type, hydrolysis, pH 7.6, 25°C); Trypanosoma cruzi [Damager 2008]
- 23 s-1 for 4-methylumbelliferyl alpha-D-N-acetylneuraminic acid (recombinant wild-type enzyme, pH 5.0, 37°C); Homo sapiens [Albohy 2010]
- 246 s-1 for 5-bromo-4-chloro-indolyl beta-D-galactopyranosyl-alpha-2,6-N-acetyl-neuraminic acid (isoform Am1757, at pH 6.5 and 37°C); Akkermansia muciniphila [Huang 2015]
- 27 s-1 for 4-methylumbelliferyl alpha-D-N-acetylneuraminic acid (recombinant mutants A160G and H277F, pH 5.0, 37°C); Homo sapiens [Albohy 2010]
- 283.2 s-1 for 4-methylumbelliferyl N-acetyl-alpha-D-neuraminic acid (at pH 6.5 and 50°C); Bacteroides fragilis [Guo 2018]
- 30.58 s-1 for 4-methylumbelliferyl alpha-D-N-acetylneuraminic acid (at pH 5.5 and 37°C); influenza A virus H1N1 [Prevato 2015]
- 313.5 s-1 for sialyl-alpha-2,3-lactose (pH 7.0 and 37°C); Bacteroides thetaiotaomicron [Park 2013]
- 32 s-1 for 4-methylumbelliferyl alpha-D-N-acetylneuraminic acid (recombinant mutant R48N, pH 5.0, 37°C); Homo sapiens [Albohy 2010]
- 329.6 s-1 for sialic acid (at pH 6.5 and 50°C); Bacteroides fragilis [Guo 2018]
- 33 s-1 for 4-methylumbelliferyl alpha-D-N-acetylneuraminic acid (at pH 5.0 and 37°C); Bifidobacterium bifidum [Ashida 2018]
- 35 s-1 for 5-bromo-4-chloro-indolyl beta-D-galactopyranosyl-alpha-2,6-N-acetyl-neuraminic acid (isoform Am0707, at pH 6.5 and 37°C); Akkermansia muciniphila [Huang 2015]
- 44 s-1 for 4-methylumbelliferyl alpha-D-N-acetylneuraminic acid (recombinant mutant R48S, pH 5.0, 37°C); Homo sapiens [Albohy 2010]
- 45 s-1 for 4-methylumbelliferyl-alpha-D-N-acetylneuraminic acid; Salmonella enterica subsp. enterica serovar Typhimurium str. LT2 [Hoyer 1991]
- 51 s-1 for 4-methylumbelliferyl alpha-D-N-acetylneuraminic acid (recombinant mutant E51S, pH 5.0, 37°C); Homo sapiens [Albohy 2010]
- 75.45 s-1 for 4-methylumbelliferyl alpha-D-N-acetylneuraminic acid (at pH 5.5 and 37°C); influenza A virus H5N1 [Prevato 2015]
- 8 s-1 for 4-methylumbelliferyl alpha-D-N-acetylneuraminic acid (recombinant mutant M87G, pH 5.0, 37°C); Homo sapiens [Albohy 2010]
- 82.4 s-1 for 4-nitrophenyl alpha-D-N-acetylneuraminic acid (pH 7.0 and 37°C); Bacteroides thetaiotaomicron [Park 2013]

References:
[Teufel 1989] Teufel, M.; Roggentin, P.; Schauer, R. Properties of sialidase isolated from Actinomyces viscosus DSM 43798 (1989), Biol. Chem. Hoppe-Seyler, 370, 435-443.
[Barnes 1987] Barnes, J.A.; Allan T.M. Characterization of Sendai virus neuraminidase activity (1987), Enzyme Microb. Technol., 6, 553-558.
[Hiraiwa 1987] Hiraiwa, M.; Uda, Y.; Nishizawa, M.; Miyatake, T. Human placental sialidase: partial purification and characterization (1987), J. Biochem., 101, 1273-1279.
[Bouwstra 1987] Bouwstra, J.B.; Deyl, C.M.; Vliegenthart, J.F.G. Purification and kinetic properties of sialidase from Clostridium perfringens (1987), Biol. Chem. Hoppe-Seyler, 368, 269-275.
[Arora 1986] Arora, D.J.S.; Gabriel, L.F. Characterization of influenza virus neuraminidase with haemagglutinin activity and its comparison with that of viral neuraminidase (1986), Biochim. Biophys. Acta, 884, 73-83.
[Baricos 1986] Baricos, W.H.; Cortez-Schwartz, S.; Shah, S.V. Renal neuraminidase: characterization in normal rat kidney and measurement in experimentally induced nephrotic syndrome (1986), Biochem. J., 239, 705-710.
[Miyagi 1986] Miyagi, T.; Tsuiki, S. Purification and characterization of cytosolic sialidase from rat liver (1986), J. Biol. Chem., 260, 6710-6716.
[Hiraiwa 1988] Hiraiwa, M.; Uda, Y.; Nishizawa, M.; Uda, Y.; Nakajima, T.; Miyatake, T. Human placental sialidase: further purification and characterization (1988), J. Biochem., 103, 86-90.
[Miyagi 1984] Miyagi, T.; Tsuiki, S. Rat liver lysosomal sialidase: solubilization, substrate specificity and comparison with the cytosolic sialidase (1984), Eur. J. Biochem., 141, 75-81.
[Schauer 1984b] Schauer, R.; Wember, M.; Tschetsche, H. Isolation and characterization of an oligosaccharide- and glycoprotein-specific sialidase from human leucocytes (1984), Hoppe-Seyler's Z. Physiol. Chem., 365, 419-426.
[Verheijen 1982] Verheijen, F.; Brossmer, R.; Galjaard, H. Purification of acid beta-galactosidase and acid neuraminidase from bovine testis: evidence for an enzyme complex (1982), Biochem. Biophys. Res. Commun., 108, 868-875.
[Vertiev 1981] Vertiev, Y.V.; Ezepchuk Y.V. Purification and characterization of some enzymatic properties of neuraminidase from Corynebacterium ulcerans (1981), Hoppe-Seyler's Z. Physiol. Chem., 362, 1339-1344.
[Tabatabai 1981] Tabatabai, L.B.; Frank, G.H. Neuraminidase from Pasteurella haemolytica (1981), Curr. Microbiol., 5, 203-206.
[Cabezas 1980] Cabezas, J.A.; Calvo, P.; Eid, P.; Martin, J.; Perez, N.; Reglero, A.; Hannoun, C. Neuraminidase fro influenza virus A (H3N2) (1980), Biochim. Biophys. Acta, 616, 228-238.
[Thomas 1979] Thomas, G.H.; Reynolds, L.W.; Miller, C.S. Characterization of neuraminidase activity of cultured human fibroblasts (1979), Biochim. Biophys. Acta, 568, 39-48.
[Wang 1978] Wang, P.; Tanenbaum, S.W.; Flashner, M. Purification and properties of Arthrobacter neurminidase (1978), Biochim. Biophys. Acta, 523, 170-180.
[Srivastava 1977] Srivastava, P.N.; Abou-Issa, H. Purification and properties of rabbit spermatozoal acrosomal neuraminidase (1977), Biochem. J., 161, 193-200.
[Preti 1974] Preti, A.; Lombardo, A.; Cestaro, B.; Zambotti, S.; Tettamanti, G. Studies on brain membrane-bound neuraminidase (1974), Biochim. Biophys. Acta, 350, 406-414.
[Tallman J.F.; Brady 1973] Tallman J.F.; Brady, R.O. The purification and properties of a mammalian neuraminidase (sialidase) (1973), Biochim. Biophys. Acta, 293, 434-443.
[Stahl 1972] Stahl, W.L.; O'Tool, R.D. Pneumococcal neuraminidase: purification and properties (1972), Biochim. Biophys. Acta, 268, 480-487.
[Tuppy 1968] Tuppy, H.; Palese, P. Neuraminidase aus Schweinenieren (1968), Hoppe-Seyler's Z. Physiol. Chem., 349, 1169-1178.
[Chen 1994] Chen, X.G.; Nagai, T.; Yamada, H. Sialidase in rabbit blood (1994), Eur. J. Biochem., 221, 655-664.
[Hoyer 1991] Hoyer, L.L.; Roggentin, P.; Schauer, R.; Vimr, E.R. Purification and properties of cloned Salmonella typhimurium LT2 sialidase with virus-typical kinetic preference for sialyl alpha2-3 linkages (1991), J. Biochem., 110, 462-467.
[Roggentin 1995] Roggentin, P.; Kleineidam, R.G.; Schauer, R. Diversity in the properties of two sialidase isoenzymes produced by Clostridium perfringens spp. (1995), Biol. Chem. Hoppe-Seyler, 376, 569-575.
[Martinez-Zorzano 1996] Martinez-Zorzano, V.S.; Feijoo, C.; de la Cadena, M.P.; Butron, M.; Fernandez-Briera, A.; Rodriguez-Berrocal, F.J. Human colon sialidase: characterization and activity levels in normal mucosa and colonic adenocarcinoma (1996), Enzyme Protein, 48, 282-290.
[Heuermann 1991] Heuermann, D.; Roggentin, P.; Kleineidam, R.G.; Schauer, R. Purification and characterization of a sialidase from Clostridium chauvoei NC08596 (1991), Glycoconj. J., 8, 95-101.
[Roggentin 1992] Roggentin, T.; Kleineidam, R.G.; schauer, R.; Roggentin, P. Effects of site-specific mutations on the enzymatic properties of a sialidase from Clostridium perfringens (1992), Glycoconj. J., 9, 235-240.
[Abrashev 2000] Abrashev, I.; Dulguerova, G. Neuraminidases (sialidases) from bacterial origin (2000), Exp. Pathol. Parasitol., 4, 35-40.
[de Barros 2003] de Barros, J.F., Jr.; Sales Alviano, D.; da Silva, M.H.; Dutra Wigg, M.; Sales Alviano, C.; Schauer, R.; dos Santos Silva Couceiro, J.N. Characterization of sialidase from an influenza A (H3N2) virus strain: kinetic parameters and substrate specificity (2003), Intervirology, 46, 199-206.
[Chou 2000] Chou, D.T.H.; Watson, J.N.; Scholte, A.A.; Borgford, T.J.; Bennet, A.J. Effect of neutral pyridine leaving groups on the mechanisms of influenza type A viral sialidase-catalyzed and spontaneous hydrolysis reactions of alpha-D-N-acetylneuraminides (2000), J. Am. Chem. Soc., 122, 8357-8364.
[Ferreira 2004] Ferreira, L.; Munoz-Barroso, I.; Marcos, F.; Shnyrov, V.L.; Villar, E. Sialidase, receptor-binding and fusion-promotion activities of Newcastle disease virus haemagglutinin-neuraminidase glycoprotein: a mutational and kinetic study (2004), J. Gen. Virol., 85, 1981-1988.
[Wang 2001] Wang, Z.M.; Tong, L.L.; Grant, D.; Cihlar, T. Expression and characterization of soluble human parainfluenza virus type 1 hemagglutinin-neuraminidase glycoprotein (2001), J. Virol. Methods, 98, 53-61.
[Nok 2003a] Nok, A.J.; Rivera, W. Characterization of sialidase from Entamoaeba hystolitica and possible pathogenic role in amebiasis (2003), Parasitol. Res., 89, 302-307.
[Buratai 2006] Buratai, L.B.; Nok, A.J.; Ibrahim, S.; Umar, I.A.; Esievo, K.A. Characterization of sialidase from bloodstream forms of Trypanosoma vivax (2006), Cell Biochem. Funct., 24, 71-77.
[Abrashev 2005] Abrashev, I.; Dulguerova, G.; Dolashka-Angelova, P.; Voelter, W. Purification and characterization of a novel sialidase from a strain of Arthrobacter nicotianae (2005), J. Biochem., 137, 365-371.
[Tringali 2004] Tringali, C.; Papini, N.; Fusi, P.; Croci, G.; Borsani, G.; Preti, A.; Tortora, P.; Tettamanti, G.; Venerando, B.; Monti, E. Properties of recombinant human cytosolic sialidase HsNEU2: The enzyme hydrolyzes monomerically dispersed GM1 ganglioside molecules (2004), J. Biol. Chem., 279, 3169-3179.
[Watson 2006] Watson, J.N.; Indurugalla, D.; Cheng, L.L.; Narine, A.A.; Bennet, A.J. The hydrolase and transferase activity of an inverting mutant sialidase using non-natural beta-sialoside substrates (2006), Biochemistry, 45, 13264-13275.
[Agusti 2007] Agusti, R.; Giorgi, M.E.; Mendoza, V.M.; Gallo-Rodriguez, C.; de Lederkremer, R.M. Comparative rates of sialylation by recombinant trans-sialidase and inhibitor properties of synthetic oligosaccharides from Trypanosoma cruzi mucins-containing galactofuranose and galactopyranose (2007), Bioorg. Med. Chem., 15, 2611-2616.
[Damager 2008] Damager, I.; Buchini, S.; Amaya, M.F.; Buschiazzo, A.; Alzari, P.; Frasch, A.C.; Watts, A.; Withers, S.G. Kinetic and mechanistic analysis of Trypanosoma cruzi trans-sialidase reveals a classical ping-pong mechanism with acid/base catalysis (2008), Biochemistry, 47, 3507-3512.
[Cheng 2010] Cheng, J.; Huang, S.; Yu, H.; Li, Y.; Lau, K.; Chen, X. Trans-sialidase activity of Photobacterium damsela alpha2,6-sialyltransferase and its application in the synthesis of sialosides (2010), Glycobiology, 20, 260-268.
[Parker 2009] Parker, D.; Soong, G.; Planet, P.; Brower, J.; Ratner, A.J.; Prince, A. The NanA neuraminidase of Streptococcus pneumoniae is involved in biofilm formation (2009), Infect. Immun., 77, 3722-3730.
[Kim 2010] Kim, S.; Oh, D.B.; Kwon, O.; Kang, H.A. Identification and functional characterization of the NanH extracellular sialidase from Corynebacterium diphtheriae (2010), J. Biochem., 147, 523-533.
[Albohy 2010] Albohy, A.; Li, M.D.; Zheng, R.B.; Zou, C.; Cairo, C.W. Insight into substrate recognition and catalysis by the human neuraminidase 3 (NEU3) through molecular modeling and site-directed mutagenesis (2010), Glycobiology, 20, 1127-1138.
[Warwas 2010] Warwas, M.L.; Yeung, J.H.; Indurugalla, D.; Mooers, A.O.; Bennet, A.J.; Moore, M.M. Cloning and characterization of a sialidase from the filamentous fungus, Aspergillus fumigatus (2010), Glycoconj. J., 27, 533-548.
[Park 2013] Park, K.H.; Kim, M.G.; Ahn, H.J.; Lee, D.H.; Kim, J.H.; Kim, Y.W.; Woo, E.J. Structural and biochemical characterization of the broad substrate specificity of Bacteroides thetaiotaomicron commensal sialidase (2013), Biochim. Biophys. Acta, 1834, 1510-1519.
[Tu 2018] Tu, V.; Abed, Y.; Fage, C.; Baz, M.; Boivin, G. Impact of R152K and R368K neuraminidase catalytic substitutions on in vitro properties and virulence of recombinant A(H1N1)pdm09 viruses (2018), Antiviral Res., 154, 110-115 .
[Guo 2018] Guo, L.; Chen, X.; Xu, L.; Xiao, M.; Lu, L. Enzymatic synthesis of 6-sialyllactose, a dominant sialylated human milk oligosaccharide, by a novel exo-alpha-sialidase from Bacteroides fragilis NCTC9343 (2018), Appl. Environ. Microbiol., 84, e00071-18 .
[Ashida 2018] Ashida, H.; Tanigawa, K.; Kiyohara, M.; Katoh, T.; Katayama, T.; Yamamoto, K. Bifunctional properties and characterization of a novel sialidase with esterase activity from Bifidobacterium bifidum (2018), Biosci. Biotechnol. Biochem., 82, 2030-2039 .
[Huang 2015] Huang, K.; Wang, M.M.; Kulinich, A.; Yao, H.L.; Ma, H.Y.; Martinez, J.E.; Duan, X.C.; Chen, H.; Cai, Z.P.; Flitsch, S.L.; Liu, L.; Voglmeir, J. Biochemical characterisation of the neuraminidase pool of the human gut symbiont Akkermansia muciniphila (2015), Carbohydr. Res., 415, 60-65 .
[Lloren 2019] Lloren, K.K.S.; Kwon, J.J.; Choi, W.S.; Jeong, J.H.; Ahn, S.J.; Choi, Y.K.; Baek, Y.H.; Song, M.S. In vitro and in vivo characterization of novel neuraminidase substitutions in influenza A(H1N1)pdm09 virus identified using laninamivir-mediated in vitro selection (2019), J. Virol., 93, e01825-18.
[Prevato 2015] Prevato, M.; Ferlenghi, I.; Bonci, A.; Uematsu, Y.; Anselmi, G.; Giusti, F.; Bertholet, S.; Legay, F.; Telford, J.L.; Settembre, E.C.; Maione, D.; Cozzi, R. Expression and characterization of recombinant, tetrameric and enzymatically active influenza neuraminidase for the setup of an enzyme-linked lectin-based assay (2015), PLoS ONE, 10, e0135474 .
[Pokorna 2018] Pokorna, J.; Pachl, P.; Karlukova, E.; Hejdanek, J.; Rezacova, P.; Machara, A.; Hudlicky, J.; Konvalinka, J.; Kozisek, M. Kinetic, Thermodynamic, and structural analysis of drug resistance mutations in neuraminidase from the 2009 pandemic Influenza virus (2018), Viruses, 10, E339 .